Methylation pathways
Homo sapiens pathway, WikiPathways WP704
Classified as: classic metabolic pathway; protein modification pathway

This pathway describes the addition of methyl groups to small molecules. SAM, S-Adenosyl methionine, is utilized as a methyl donor and SAH is produced. This process is important in drug metabolism.

Proteins on this pathway have targeted assays available via the CPTAC Assay Portal.

Interactions (the order is not curated; it follows the arrows of the diagram):
1. ATP leads to Phosphate
2. L-Methionine leads to S-Adenosylmethionine (promoted by MAT1A:MAT2A:MAT2B complex)
3. L-Methionine leads to S-Adenosylmethionine
4. S-Adenosylmethionine leads to S-Adenosylhomocysteine
5. Substrate leads to O-methylated substrate (promoted by COMT)
6. Substrate leads to N-methylated substrate (promoted by PNMT:HNMT:INMT:NNMT complex)
7. Substrate leads to S-methylated substrate (promoted by TPMT)

Genes and proteins (9): MAT1A, MAT2A, TPMT, PNMT, MAT2B, HNMT, INMT, NNMT, COMT

Metabolites: N-methylated substrate, Phosphate (HMDB0001429), S-Adenosylhomocysteine (HMDB0000939), S-methylated substrate, Substrate, O-methylated substrate, S-Adenosylmethionine (HMDB0001185), ATP (HMDB0000538), L-Methionine (HMDB0000696)

Diagram labels: SAM synthesis (co-substrate); O-methylation; N-methylation; S-methylation
References:
- Testa B et al. (2008) The biochemistry of drug metabolism--an introduction: part 4. reactions of conjugation and their enzymes. Chem Biodivers. PMID 19035562
- Weinshilboum RM (2006) Pharmacogenomics: catechol O-methyltransferase to thiopurine S-methyltransferase. Cell Mol Neurobiol. PMID 16807786